Pathway figure: Mechanisms involved in the aberrant activation of KEAP1/NRF2 pathway in cancer
Paper: Nuclear Factor Erythroid 2-Related Factor 2 in Regulating Cancer Metabolism. Katarína Smolková, et al. Antioxid Redox Signal.  November 1, 2020;33(13):966-997. PMC7533893, FIG. 3
Automatic matches of the figure's words to Homo sapiens gene names (unchecked): NFE2L2, KEAP1, GSK3B, PALB2, DPP3, CDK20, MICA

Caption: Mechanisms involved in the aberrant activation of KEAP1/NRF2 pathway in cancer. Color images are available online.
